Regulated entity: DRD2
Type: protein
Organism: Homo sapiens
Identifier: P14416
Protein name: Dopamine receptor D2

Curated causal relations that act on it:
- OXTR (Oxytocin receptor) up-regulates the activity of DRD2 by binding.
  Evidence (PMID 27425032; Rattus norvegicus): Dopamine D2 receptor (D2R)–oxytocin receptor (OTR) interactions exist within heterocomplexes with facilitatory effects on D2R recognition and Gi/o coupling. Dopamine D2 receptor (D2R)–oxytocin receptor (OTR) interactions exist within heterocomplexes with facilitatory effects on D2R recognition and Gi/o coupling.
- (8R)-7-propyl-5,6,6a,7-tetrahydro-4H-dibenzo[de,g]quinoline-13,14-diol (chemical) up-regulates the activity of DRD2 by chemical activation.
  Evidence (PMID 8301582; Cricetulus griseus, CHO cell): The most selective compound from this group were (+)butaclamol and domperidone which showed 5-fold D3 selectivity. A number of high affinity dopamine receptor agonists, including apomorphine and bromocriptine, also failed to demonstrate selectivity. In contrast, the natural ligand dopamine and the efficacious synthetic agonists quinpirole, (+)4-propyl-9-hydroxynapthoxazine (PHNO), 2-amino-6,7-dihydroxy-1,2,3,4-tetrahydronaphthalene (6,7-ADTN), 7-OH DPAT and N-0434 showed marked apparent human dopamine D3 (hD3) receptor selectivity. In the aminotetralin series, this selectivity was observed preferentially with analogs of the 6,7-rotamer compared with compounds from the 5,6-rotamer series. Functional coupling of the hD3 receptor was investigated in a number of cell lines in which the hD3 receptor was stably expressed, including CHO cells, the neuroblastoma-glioma hybrid cell line NG108-15 and a rat 1 fibroblast cell line.
- 1-phospho-alpha-D-glucuronic acid (small molecule) up-regulates the activity of DRD2 by chemical activation.
  Evidence (PMID 7576010; in vitro): The affinities of D2 receptors for agonists and antagonists were compared for receptors labeled with [1251]-7-OHPIPAT and with [*251]-NCQ-298 under conditions that promote, respectively, coupling or uncoupling of receptors to G proteins. Table 1.Similarly, the affinities of D3 receptors for quinpirole and dopamine were much higher than the affinities of D:! receptors for the agonists in the presence of Gpp(NH)p and NaCl when [1251]-NCQ-298 was used to label receptors; however, when Gpp(NH)p and NaCl were not present, and when [12sI]-7-OH-PIPAT was used, receptors bound quinpirole and dopamine with nearly equal affinities (Table 1).
- 2-N,6-N-Bis(2,3-dihydroxy-N-benzoyl)-L-serine amide (chemical) up-regulates the activity of DRD2 by chemical activation.
  Evidence (PMID 7576010; in vitro): D3 receptors have been reported, however, to have affinities nearly 100-fold higher than those of D2 receptors for some agonists, including (+/-)-7-hydroxy-n,n-dipropyl-aminotetralin (7-OH-DPAT) and quinpirole.
- 5-{3-[4-(2,3-Dichlorophenyl)piperidin-1-yl]propoxy}-1,3-benzothiazole (chemical) up-regulates the activity of DRD2 by chemical activation.
  Evidence (PMID 22025698; Homo sapiens, HEK-293T cell): Through a robust diversity-oriented modification of the scaffold represented by aripiprazole (1), we discovered UNC9975 (2), UNC0006 (3), and UNC9994 (4) as unprecedented β-arrestin–biased D2R ligands.
- 7-(dipropylamino)-5,6,7,8-tetrahydronaphthalen-2-ol (chemical) up-regulates the activity of DRD2 by chemical activation.
  Evidence (PMID 8301582; Cricetulus griseus, CHO cell): The most selective compound from this group were (+)butaclamol and domperidone which showed 5-fold D3 selectivity. A number of high affinity dopamine receptor agonists, including apomorphine and bromocriptine, also failed to demonstrate selectivity. In contrast, the natural ligand dopamine and the efficacious synthetic agonists quinpirole, (+)4-propyl-9-hydroxynapthoxazine (PHNO), 2-amino-6,7-dihydroxy-1,2,3,4-tetrahydronaphthalene (6,7-ADTN), 7-OH DPAT and N-0434 showed marked apparent human dopamine D3 (hD3) receptor selectivity. In the aminotetralin series, this selectivity was observed preferentially with analogs of the 6,7-rotamer compared with compounds from the 5,6-rotamer series. Functional coupling of the hD3 receptor was investigated in a number of cell lines in which the hD3 receptor was stably expressed, including CHO cells, the neuroblastoma-glioma hybrid cell line NG108-15 and a rat 1 fibroblast cell line.
- 7-[4-[4-(2,3-Dichlorophenyl)-1,4-diazepan-1-yl]butoxy]-3,4-dihydro-1H-1,8-naphthyridin-2-one (chemical) up-regulates the activity of DRD2 by chemical activation.
  Evidence (PMID 22025698; Homo sapiens): Through a robust diversity-oriented modification of the scaffold represented by aripiprazole (1), we discovered UNC9975 (2), UNC0006 (3), and UNC9994 (4) as unprecedented β-arrestin–biased D2R ligands.
- 7-[4-[4-(2,3-Dichlorophenyl)-1,4-diazepan-1-yl]butoxy]-3,4-dihydro-1H-quinolin-2-one (chemical) up-regulates the activity of DRD2 by chemical activation.
  Evidence (PMID 22025698; Homo sapiens, HEK-293T cell): Through a robust diversity-oriented modification of the scaffold represented by aripiprazole (1), we discovered UNC9975 (2), UNC0006 (3), and UNC9994 (4) as unprecedented β-arrestin–biased D2R ligands.
- Isoetharine (chemical) up-regulates the activity of DRD2 by chemical activation.
  Evidence (PMID 7576010; in vitro): The affinities of D2 receptors for agonists and antagonists were compared for receptors labeled with [1251]-7-OHPIPAT and with [*251]-NCQ-298 under conditions that promote, respectively, coupling or uncoupling of receptors to G proteins. Table 1.
- Sumanirole maleate (chemical) up-regulates DRD2 by chemical activation.
  Evidence (Other; Homo sapiens; Selleck)
- apomorphine (chemical) up-regulates the activity of DRD2 by chemical activation.
  Evidence (PMID 1975644; Cricetulus griseus, CHO cell): Molecular cloning and characterization of a novel dopamine receptor (D3) as a target for neuroleptics. A dopamine receptor has been characterized which differs in its pharmacology and signalling system from the D1 or D2 receptor and represents both an autoreceptor and a postsynaptic receptor. Table1. pharmacology of D2 and D3 receptors expressed in CHO cells.
- aripiprazole (chemical) up-regulates the activity of DRD2 by chemical activation.
  Evidence (PMID 22025698; Homo sapiens, HEK-293T cell): Through a robust diversity-oriented modification of the scaffold represented by aripiprazole (1), we discovered UNC9975 (2), UNC0006 (3), and UNC9994 (4) as unprecedented β-arrestin–biased D2R ligands.
- bromocriptine (chemical) up-regulates the activity of DRD2 by chemical activation.
  Evidence (PMID 8301582; Cricetulus griseus, CHO cell): The most selective compound from this group were (+)butaclamol and domperidone which showed 5-fold D3 selectivity. A number of high affinity dopamine receptor agonists, including apomorphine and bromocriptine, also failed to demonstrate selectivity. In contrast, the natural ligand dopamine and the efficacious synthetic agonists quinpirole, (+)4-propyl-9-hydroxynapthoxazine (PHNO), 2-amino-6,7-dihydroxy-1,2,3,4-tetrahydronaphthalene (6,7-ADTN), 7-OH DPAT and N-0434 showed marked apparent human dopamine D3 (hD3) receptor selectivity. In the aminotetralin series, this selectivity was observed preferentially with analogs of the 6,7-rotamer compared with compounds from the 5,6-rotamer series. Functional coupling of the hD3 receptor was investigated in a number of cell lines in which the hD3 receptor was stably expressed, including CHO cells, the neuroblastoma-glioma hybrid cell line NG108-15 and a rat 1 fibroblast cell line.
  Evidence (PMID 1975644; Cricetulus griseus, CHO cell): Molecular cloning and characterization of a novel dopamine receptor (D3) as a target for neuroleptics. A dopamine receptor has been characterized which differs in its pharmacology and signalling system from the D1 or D2 receptor and represents both an autoreceptor and a postsynaptic receptor. Table1. pharmacology of D2 and D3 receptors expressed in CHO cells.
- dopamine (small molecule) up-regulates the activity of DRD2 by chemical activation.
  Evidence (PMID 8301582; Cricetulus griseus, CHO cell): The most selective compound from this group were (+)butaclamol and domperidone which showed 5-fold D3 selectivity. A number of high affinity dopamine receptor agonists, including apomorphine and bromocriptine, also failed to demonstrate selectivity. In contrast, the natural ligand dopamine and the efficacious synthetic agonists quinpirole, (+)4-propyl-9-hydroxynapthoxazine (PHNO), 2-amino-6,7-dihydroxy-1,2,3,4-tetrahydronaphthalene (6,7-ADTN), 7-OH DPAT and N-0434 showed marked apparent human dopamine D3 (hD3) receptor selectivity. In the aminotetralin series, this selectivity was observed preferentially with analogs of the 6,7-rotamer compared with compounds from the 5,6-rotamer series. Functional coupling of the hD3 receptor was investigated in a number of cell lines in which the hD3 receptor was stably expressed, including CHO cells, the neuroblastoma-glioma hybrid cell line NG108-15 and a rat 1 fibroblast cell line.
  Evidence (PMID 31160049; Homo sapiens, HEK-293A cell; Ligand-GPCR dataset): Here we systematically quantified ligand-induced interactions between 148 GPCRs and all 11 unique G alpha subunit C-termini. For each receptor, we probed chimeric G alpha subunit activation via a transforming growth factor-alpha (TGF alpha) shedding response in HEK293 cells lacking endogenous Gq/11- and G12/13- signaling.   We defined positive coupling if any member of the subfamily scored LogRAi ≥ -1 and negative coupling if all of the members scored LogRAi < -1 (Figure 3A-B). ROC analysis gives AUC = 0.78 (Figure S4A) when considering high-confidence known coupling data and suggested a threshold of LogRAi ≥ -1.0 for defining true couplings.   The score associated to this interaction has a LogRAi ≥ -1.0.
  Evidence (PMID 1975644; Cricetulus griseus, CHO cell): Molecular cloning and characterization of a novel dopamine receptor (D3) as a target for neuroleptics. A dopamine receptor has been characterized which differs in its pharmacology and signalling system from the D1 or D2 receptor and represents both an autoreceptor and a postsynaptic receptor. Table1. pharmacology of D2 and D3 receptors expressed in CHO cells.
- quinpirole (chemical) up-regulates the activity of DRD2 by chemical activation.
  Evidence (PMID 7576010; in vitro): D3 receptors have been reported, however, to have affinities nearly 100-fold higher than those of D2 receptors for some agonists, including (+/-)-7-hydroxy-n,n-dipropyl-aminotetralin (7-OH-DPAT) and quinpirole.
- ropinirole (chemical) up-regulates the activity of DRD2 by chemical activation.
  Evidence (PMID 9057850; in vitro): Compound (R)-6, the most active compound, showed dopaminergic D2 activity and also had affinity for the 5HT1A serotonin receptor subtype. Its dopaminergic activity was more selective for the D2 receptor subtype (259-fold D2/D3 selectivity) than propylamine analogue (R)-2 (14-fold selectivity) or other dopaminergic standards (e.g., pergolide, lisuride, bromocriptine, and ropinirole, 1.0-, 3.4-, 8.7-, and 2.6-fold selectivities, respectively)
- NCS1 (Neuronal calcium sensor 1) down-regulates the activity of DRD2 by binding.
  Evidence (PMID 12351722; Homo sapiens, HEK-293 cell, neuron): Here we show that the neuronal calcium sensor-1 (NCS-1) can mediate desensitization of D2 dopamine receptors. Analysis of D2 receptors expressed in human embryonic kidney 293 cells indicates that NCS-1 attenuates agonist-induced receptor internalization via a mechanism that involves a reduction in D2 receptor phosphorylation. Coimmunoprecipitation experiments from striatal neurons reveal that NCS-1 is found in association with both the D2 receptor and G-protein-coupled receptor kinase 2, a regulator of D2 receptor desensitization.
- TSPAN7 (Tetraspanin-7) down-regulates the quantity of DRD2 by binding.
  Evidence (PMID 28223337; Homo sapiens, HEK-293 cell): Tetraspanin-7 (TSPAN7) is expressed to variable degrees in different tissues, with the highest level in the brain, and multiple mutations in TSPAN7 have been implicated in intellectual disability. Our results showed that TSPAN7 was associated with DRD2 and reduced its surface expression by enhancing DRD2 internalization.Finally, TSPAN7 negatively affects DRD2-mediated signaling.
- (R)-(+)-sulpiride (chemical) down-regulates the activity of DRD2 by chemical inhibition.
  Evidence (PMID 8301582; Cricetulus griseus): The most selective compound from this group were (+)butaclamol and domperidone which showed 5-fold D3 selectivity. A number of high affinity dopamine receptor agonists, including apomorphine and bromocriptine, also failed to demonstrate selectivity. In contrast, the natural ligand dopamine and the efficacious synthetic agonists quinpirole, (+)4-propyl-9-hydroxynapthoxazine (PHNO), 2-amino-6,7-dihydroxy-1,2,3,4-tetrahydronaphthalene (6,7-ADTN), 7-OH DPAT and N-0434 showed marked apparent human dopamine D3 (hD3) receptor selectivity. In the aminotetralin series, this selectivity was observed preferentially with analogs of the 6,7-rotamer compared with compounds from the 5,6-rotamer series. Functional coupling of the hD3 receptor was investigated in a number of cell lines in which the hD3 receptor was stably expressed, including CHO cells, the neuroblastoma-glioma hybrid cell line NG108-15 and a rat 1 fibroblast cell line.
- (S)-(-)-sulpiride (chemical) down-regulates the activity of DRD2 by chemical inhibition.
  Evidence (PMID 8301582; Cricetulus griseus): The most selective compound from this group were (+)butaclamol and domperidone which showed 5-fold D3 selectivity. A number of high affinity dopamine receptor agonists, including apomorphine and bromocriptine, also failed to demonstrate selectivity. In contrast, the natural ligand dopamine and the efficacious synthetic agonists quinpirole, (+)4-propyl-9-hydroxynapthoxazine (PHNO), 2-amino-6,7-dihydroxy-1,2,3,4-tetrahydronaphthalene (6,7-ADTN), 7-OH DPAT and N-0434 showed marked apparent human dopamine D3 (hD3) receptor selectivity. In the aminotetralin series, this selectivity was observed preferentially with analogs of the 6,7-rotamer compared with compounds from the 5,6-rotamer series. Functional coupling of the hD3 receptor was investigated in a number of cell lines in which the hD3 receptor was stably expressed, including CHO cells, the neuroblastoma-glioma hybrid cell line NG108-15 and a rat 1 fibroblast cell line.
- 2-[4-[3-[2-(trifluoromethyl)-9-thioxanthenylidene]propyl]-1-piperazinyl]ethanol (chemical) down-regulates the activity of DRD2 by chemical inhibition.
  Evidence (PMID 8301582; Cricetulus griseus, CHO cell): The most selective compound from this group were (+)butaclamol and domperidone which showed 5-fold D3 selectivity. A number of high affinity dopamine receptor agonists, including apomorphine and bromocriptine, also failed to demonstrate selectivity. In contrast, the natural ligand dopamine and the efficacious synthetic agonists quinpirole, (+)4-propyl-9-hydroxynapthoxazine (PHNO), 2-amino-6,7-dihydroxy-1,2,3,4-tetrahydronaphthalene (6,7-ADTN), 7-OH DPAT and N-0434 showed marked apparent human dopamine D3 (hD3) receptor selectivity. In the aminotetralin series, this selectivity was observed preferentially with analogs of the 6,7-rotamer compared with compounds from the 5,6-rotamer series. Functional coupling of the hD3 receptor was investigated in a number of cell lines in which the hD3 receptor was stably expressed, including CHO cells, the neuroblastoma-glioma hybrid cell line NG108-15 and a rat 1 fibroblast cell line.
- 3-phenanthryl hydrogen sulfate (chemical) down-regulates the activity of DRD2 by chemical inhibition.
  Evidence (PMID 7576010; in vitro): The affinities of D2 receptors for agonists and antagonists were compared for receptors labeled with [1251]-7-OHPIPAT and with [*251]-NCQ-298 under conditions that promote, respectively, coupling or uncoupling of receptors to G proteins. Table 1.
- LSM-20934 (chemical) down-regulates the activity of DRD2 by chemical inhibition.
  Evidence (PMID 8301582; Cricetulus griseus, CHO cell): The most selective compound from this group were (+)butaclamol and domperidone which showed 5-fold D3 selectivity. A number of high affinity dopamine receptor agonists, including apomorphine and bromocriptine, also failed to demonstrate selectivity. In contrast, the natural ligand dopamine and the efficacious synthetic agonists quinpirole, (+)4-propyl-9-hydroxynapthoxazine (PHNO), 2-amino-6,7-dihydroxy-1,2,3,4-tetrahydronaphthalene (6,7-ADTN), 7-OH DPAT and N-0434 showed marked apparent human dopamine D3 (hD3) receptor selectivity. In the aminotetralin series, this selectivity was observed preferentially with analogs of the 6,7-rotamer compared with compounds from the 5,6-rotamer series. Functional coupling of the hD3 receptor was investigated in a number of cell lines in which the hD3 receptor was stably expressed, including CHO cells, the neuroblastoma-glioma hybrid cell line NG108-15 and a rat 1 fibroblast cell line.
- SCH 23390 (chemical) down-regulates the activity of DRD2 by chemical inhibition.
  Evidence (PMID 8301582; Cricetulus griseus): The most selective compound from this group were (+)butaclamol and domperidone which showed 5-fold D3 selectivity. A number of high affinity dopamine receptor agonists, including apomorphine and bromocriptine, also failed to demonstrate selectivity. In contrast, the natural ligand dopamine and the efficacious synthetic agonists quinpirole, (+)4-propyl-9-hydroxynapthoxazine (PHNO), 2-amino-6,7-dihydroxy-1,2,3,4-tetrahydronaphthalene (6,7-ADTN), 7-OH DPAT and N-0434 showed marked apparent human dopamine D3 (hD3) receptor selectivity. In the aminotetralin series, this selectivity was observed preferentially with analogs of the 6,7-rotamer compared with compounds from the 5,6-rotamer series. Functional coupling of the hD3 receptor was investigated in a number of cell lines in which the hD3 receptor was stably expressed, including CHO cells, the neuroblastoma-glioma hybrid cell line NG108-15 and a rat 1 fibroblast cell line.
- amisulpride (chemical) down-regulates the activity of DRD2 by chemical inhibition.
  Evidence (PMID 1975644; Cricetulus griseus, CHO cell): Molecular cloning and characterization of a novel dopamine receptor (D3) as a target for neuroleptics. A dopamine receptor has been characterized which differs in its pharmacology and signalling system from the D1 or D2 receptor and represents both an autoreceptor and a postsynaptic receptor. Table1. pharmacology of D2 and D3 receptors expressed in CHO cells.
- chlorpromazine (chemical) down-regulates the activity of DRD2 by chemical inhibition.
  Evidence (PMID 1975644; Cricetulus griseus, CHO cell): Molecular cloning and characterization of a novel dopamine receptor (D3) as a target for neuroleptics. A dopamine receptor has been characterized which differs in its pharmacology and signalling system from the D1 or D2 receptor and represents both an autoreceptor and a postsynaptic receptor. Table1. pharmacology of D2 and D3 receptors expressed in CHO cells.
- clozapine (chemical) down-regulates the activity of DRD2 by chemical inhibition.
  Evidence (PMID 1975644; Cricetulus griseus, CHO cell): Molecular cloning and characterization of a novel dopamine receptor (D3) as a target for neuroleptics. A dopamine receptor has been characterized which differs in its pharmacology and signalling system from the D1 or D2 receptor and represents both an autoreceptor and a postsynaptic receptor. Table1. pharmacology of D2 and D3 receptors expressed in CHO cells.
- domperidone (chemical) down-regulates the activity of DRD2 by chemical inhibition.
  Evidence (PMID 1975644; Cricetulus griseus, CHO cell): Molecular cloning and characterization of a novel dopamine receptor (D3) as a target for neuroleptics. A dopamine receptor has been characterized which differs in its pharmacology and signalling system from the D1 or D2 receptor and represents both an autoreceptor and a postsynaptic receptor. Table1. pharmacology of D2 and D3 receptors expressed in CHO cells.
  Evidence (PMID 8301582; Cricetulus griseus, CHO cell): The most selective compound from this group were (+)butaclamol and domperidone which showed 5-fold D3 selectivity. A number of high affinity dopamine receptor agonists, including apomorphine and bromocriptine, also failed to demonstrate selectivity. In contrast, the natural ligand dopamine and the efficacious synthetic agonists quinpirole, (+)4-propyl-9-hydroxynapthoxazine (PHNO), 2-amino-6,7-dihydroxy-1,2,3,4-tetrahydronaphthalene (6,7-ADTN), 7-OH DPAT and N-0434 showed marked apparent human dopamine D3 (hD3) receptor selectivity. In the aminotetralin series, this selectivity was observed preferentially with analogs of the 6,7-rotamer compared with compounds from the 5,6-rotamer series. Functional coupling of the hD3 receptor was investigated in a number of cell lines in which the hD3 receptor was stably expressed, including CHO cells, the neuroblastoma-glioma hybrid cell line NG108-15 and a rat 1 fibroblast cell line.
- haloperidol (chemical) down-regulates the activity of DRD2 by chemical inhibition.
  Evidence (PMID 1975644; Cricetulus griseus, CHO cell): Molecular cloning and characterization of a novel dopamine receptor (D3) as a target for neuroleptics. A dopamine receptor has been characterized which differs in its pharmacology and signalling system from the D1 or D2 receptor and represents both an autoreceptor and a postsynaptic receptor. Table1. pharmacology of D2 and D3 receptors expressed in CHO cells.
- lurasidone (chemical) down-regulates the activity of DRD2 by chemical inhibition.
  Evidence (PMID 20404009; Cricetulus longicaudatus): In vitro functional assays demonstrated that lurasidone acts as an antagonist at D2 and 5-HT7 receptors and as a partial agonist at the 5-HT1A receptor subtype.
- pimozide (chemical) down-regulates the activity of DRD2 by chemical inhibition.
  Evidence (PMID 1975644; Cricetulus griseus, CHO cell): Molecular cloning and characterization of a novel dopamine receptor (D3) as a target for neuroleptics. A dopamine receptor has been characterized which differs in its pharmacology and signalling system from the D1 or D2 receptor and represents both an autoreceptor and a postsynaptic receptor. Table1. pharmacology of D2 and D3 receptors expressed in CHO cells.
  Evidence (PMID 8301582; Cricetulus griseus, CHO cell): The most selective compound from this group were (+)butaclamol and domperidone which showed 5-fold D3 selectivity. A number of high affinity dopamine receptor agonists, including apomorphine and bromocriptine, also failed to demonstrate selectivity. In contrast, the natural ligand dopamine and the efficacious synthetic agonists quinpirole, (+)4-propyl-9-hydroxynapthoxazine (PHNO), 2-amino-6,7-dihydroxy-1,2,3,4-tetrahydronaphthalene (6,7-ADTN), 7-OH DPAT and N-0434 showed marked apparent human dopamine D3 (hD3) receptor selectivity. In the aminotetralin series, this selectivity was observed preferentially with analogs of the 6,7-rotamer compared with compounds from the 5,6-rotamer series. Functional coupling of the hD3 receptor was investigated in a number of cell lines in which the hD3 receptor was stably expressed, including CHO cells, the neuroblastoma-glioma hybrid cell line NG108-15 and a rat 1 fibroblast cell line.
- sulpiride (chemical) down-regulates the activity of DRD2 by chemical inhibition.
  Evidence (PMID 7576010; in vitro): The affinities of D2 receptors for agonists and antagonists were compared for receptors labeled with [1251]-7-OHPIPAT and with [*251]-NCQ-298 under conditions that promote, respectively, coupling or uncoupling of receptors to G proteins. Table 1. When receptors were labeled with [lzs1]-NCQ-298, D2 and D3 receptors displayed similar potencies for sulpiride, a D2 receptor antagonist (Figure 3A, Table I).
- zotepine (chemical) down-regulates the activity of DRD2 by chemical inhibition.
  Evidence (PMID 8935801; Cricetulus griseus): Risperidone and its active metabolite 9-OH-risperidone were compared to reference antipsychotic drugs (haloperidol, pipamperone, fluspirilene, clozapine, zotepine) and compounds under development (olanzapine, seroquel, sertindole, ORG-5222, ziprasidone) for in vitro binding to neurotransmitter receptors in brain tissue and on membranes of recombinant cells expressing cloned human receptors and for in vivo occupancy of neurotransmitter receptors in rat and guinea-pig brain following acute treatment (2 h., s.c.). The binding affinities of the compounds for various neurotransmitter receptors were measured using membrane preparations of animal brain regions and of recombinant cells expressing cloned, mostly human receptors. Receptors, tissues and cells are indicated in Table I; results are shown in Table 4A-B.
- CDK5 (Cyclin-dependent kinase 5) down-regulates the activity of DRD2 by phosphorylation at Ser321 (GLHSTPDsPAKPEKN).
  Evidence (PMID 24391960; Homo sapiens): These results indicate that Cdk5-mediated phosphorylation of S321 inhibits DRD2 function, providing a novel regulatory mechanism for dopamine signaling.
- GRK6 (G protein-coupled receptor kinase 6) down-regulates the activity of DRD2 by phosphorylation.
  Evidence (PMID 26694375; Homo sapiens): GRK6 is located predominantly in dopaminergic neurons [ xref ] and functionally phosphorylates DRD2.